L-lysine biosynthesis via DAP pathway in Mycobacterium sp. (strain JLS)

Class: Amino-acid biosynthesis

Sub-pathway: (S)-tetrahydrodipicolinate from L-aspartate
Step 4 of 4: 4-hydroxy-tetrahydrodipicolinate reductase, gene dapB (Mjls_2090), UniProt A3PYA0, EC 1.17.1.8
  (S)-2,3,4,5-tetrahydrodipicolinate + NAD(+) + H2O = (2S,4S)-4-hydroxy-2,3,4,5-tetrahydrodipicolinate + NADH + H(+) [RHEA:35323]
  (S)-2,3,4,5-tetrahydrodipicolinate + NADP(+) + H2O = (2S,4S)-4-hydroxy-2,3,4,5-tetrahydrodipicolinate + NADPH + H(+) [RHEA:35331]
  Location: Cytoplasm
  Evidence for the pathway: by sequence model

Sub-pathway: DL-2,6-diaminopimelate from LL-2,6-diaminopimelate
Step 1 of 1: Diaminopimelate epimerase, gene dapF (Mjls_2150), UniProt A3PYF9, EC 5.1.1.7
  (2S,6S)-2,6-diaminopimelate = meso-2,6-diaminopimelate [RHEA:15393]
  Location: Cytoplasm
  Evidence for the pathway: by sequence model
